hsa-miR-5583-5p
Mus musculus, miRTarBase

Content: experimentally tested microRNA to target interactions; genes are those of the organism named

Weak evidence from HITS-CLIP聽, PMID 24038734 (1):
- Chrdl1 (chordin-like 1)
